Kinetic measurements of one enzymatic reaction
Bacillus subtilis: unspecific monooxygenase (EC 1.14.14.1), cypB (O08336). Source: Expression, purification, and characterization of Bacillus subtilis cytochromes P450 CYP102A2 and CYP102A3: flavocytochrome homologues of P450 BM3 from Bacillus megaterium (PMID 15122913).
  forward direction; rate law Hill Cooperativity; recombinant; pH 7.4, 30 °C; concentration(unknown compound) 1e-08 to 1e-07 M, Kd(14-Methyl-pentadecanoic acid) 5.31e-05 ± 1.5e-06 M, concentration(NADPH) 0.0002 M, S_half(14-Methyl-pentadecanoic acid) 3.92e-05 ± 1.4e-06 M, concentration(14-Methyl-pentadecanoic acid) 0 to 0.001 M, kcat 34.92 ± 0.95 s^-1
Bacillus subtilis: unspecific monooxygenase (EC 1.14.14.1), cypD (O08394). Source: Expression, purification, and characterization of Bacillus subtilis cytochromes P450 CYP102A2 and CYP102A3: flavocytochrome homologues of P450 BM3 from Bacillus megaterium (PMID 15122913).
  forward direction; rate law Hill Cooperativity; recombinant; pH 7.4, 30 °C; concentration(NADPH) 0.0002 M, Kd(14-Methyl-pentadecanoic acid) 8.14e-05 ± 5.7e-06 M, concentration(unknown compound) 1e-08 to 1e-07 M, S_half(14-Methyl-pentadecanoic acid) 5.1e-05 ± 3.7e-06 M, kcat 79.83 ± 4.333 s^-1, concentration(14-Methyl-pentadecanoic acid) 0 to 0.001 M

Reaction: H+ + NADPH + O2 + 14-Methyl-pentadecanoic acid <-> H2O + NADP+ + Hydroxylated 14-methyl-pentadecanoic acid (SABIO-RK)